P4ha2 (MGI:MGI:894286)
Organism: Mus musculus
Type: Gene Ontology causal activity model

Annotated activities:
- P4ha2 acts causally upstream of or within peptidyl-proline hydroxylation to 4-hydroxy-L-proline [direct assay: PMID 7753822]
- P4ha2 has procollagen-proline 4-dioxygenase activity [direct assay: PMID 7753822]
- P4ha2 has protein binding [physical interaction: PMID 7753822]
Other statements:
- P4ha2 (part of procollagen-proline 4-dioxygenase complex) [direct assay: PMID 7753822]